MNXR150062: octadecanoyl-[acp]:NAD+ trans-2-oxidoreductase

Reaction: NADH (MNXM10) + (2E)-Octadecenoyl-[acp] (MNXM728718) = a stearoyl-[acp] (MNXM6439) + NAD(+) (MNXM8)
Not balanced or not checked.
Compounds:
- NADH (MNXM10; chebi:57945), C21H27N7O14P2, charge -2, SMILES NC(=O)C1=CN([C@@H]2O[C@H](COP(=O)([O-])OP(=O)([O-])OC[C@H]3O[C@@H](N4C=NC5=C4N=CN=C5N)[C@H](O)[C@@H]3O)[C@@H](O)[C@H]2O)C=CC1
- (2E)-Octadecenoyl-[acp] (MNXM728718; chebi:80388), C18H33OS*, charge 0, SMILES [*]SC(=O)/C=C/CCCCCCCCCCCCCCC
- a stearoyl-[acp] (MNXM6439; metacycM:Stearoyl-ACPs), C32H59N3O9PS*2, charge -1, SMILES [*]N[C@@H](COP(=O)([O-])OCC(C)(C)[C@@H](O)C(=O)NCCC(=O)NCCSC(=O)CCCCCCCCCCCCCCCCC)C([*])=O
- NAD(+) (MNXM8; chebi:57540), C21H26N7O14P2, charge -1, SMILES NC(=O)C1=CC=C[N+]([C@@H]2O[C@H](COP(=O)([O-])OP(=O)([O-])OC[C@H]3O[C@@H](N4C=NC5=C4N=CN=C5N)[C@H](O)[C@@H]3O)[C@@H](O)[C@H]2O)=C1
EC numbers: 1.3.1.-; 1.3.1.9 (enoyl-[acyl-carrier-protein] reductase (NADH)); 2.3.1.-

The same reaction in each source database:
- KEGG R07765 (octadecanoyl-[acp]:NAD+ trans-2-oxidoreductase): (2E)-Octadecenoyl-[acp] + NADH + H+ <=> Octadecanoyl-[acyl-carrier protein] + NAD+
